Transcription factor: ATF4 (activating transcription factor 4)
Species: Homo sapiens
Database: HTRIdb
Content: experimentally verified transcription factor binding to human genes, grouped by technique and paper

Avidin/Biotin-conjugated DNA Binding Assay, PMID 12057991 (1):
PTGS2

Chromatin Immunoprecipitation, PMID 16026328 (1):
CEBPB

Electrophoretic Mobility Shift Assay, PMID 11960987 (1):
ASNS
